NUAK2 (NUAK family, SNF1-like kinase, 2)
Signalling relations curated in SPIKE. Organism: Homo sapiens.

- Interacts with: CDC37 (Y2H) [PMID 17145710]; HSP90AA1 (Y2H) [PMID 17145710]